Quillaic acid 3-O-alpha-L-rhamnosyl-1,3-(beta-D-galactosyl-1,2)-beta-D-glucuronide-28-O-alpha-L-rhamnosyl-1,2-beta-D-fucoside + UDP-D-xylose <=> Quillaic acid 3-O-alpha-L-rhamnosyl-1,3-(beta-D-galactosyl-1,2)-beta-D-glucuronide-28-O-beta-D-xylosyl-1,4-alpha-L-rhamnosyl-1,2-beta-D-fucoside + UDP
KEGG reaction R13160

Equation:
Quillaic acid 3-O-alpha-L-rhamnosyl-1,3-(beta-D-galactosyl-1,2)-beta-D-glucuronide-28-O-alpha-L-rhamnosyl-1,2-beta-D-fucoside + UDP-D-xylose <=> Quillaic acid 3-O-alpha-L-rhamnosyl-1,3-(beta-D-galactosyl-1,2)-beta-D-glucuronide-28-O-beta-D-xylosyl-1,4-alpha-L-rhamnosyl-1,2-beta-D-fucoside + UDP

Compounds:
* UDP (C00015, C9H14N2O12P2)
* UDP-D-xylose (C00190, C14H22N2O16P2)
* Quillaic acid 3-O-alpha-L-rhamnosyl-1,3-(beta-D-galactosyl-1,2)-beta-D-glucuronide-28-O-alpha-L-rhamnosyl-1,2-beta-D-fucoside (C22659, C60H94O28)
* Quillaic acid 3-O-alpha-L-rhamnosyl-1,3-(beta-D-galactosyl-1,2)-beta-D-glucuronide-28-O-beta-D-xylosyl-1,4-alpha-L-rhamnosyl-1,2-beta-D-fucoside (C22661)

Substrate-product pairs:
* Quillaic acid 3-O-alpha-L-rhamnosyl-1,3-(beta-D-galactosyl-1,2)-beta-D-glucuronide-28-O-alpha-L-rhamnosyl-1,2-beta-D-fucoside / Quillaic acid 3-O-alpha-L-rhamnosyl-1,3-(beta-D-galactosyl-1,2)-beta-D-glucuronide-28-O-beta-D-xylosyl-1,4-alpha-L-rhamnosyl-1,2-beta-D-fucoside (RC00049)

Pathways:
* Biosynthesis of various plant secondary metabolites (map00999)

Enzymes:
* (EC 2.4.2.-)

Orthologs:
* quillaic acid 3-O-Xyl/L-Rha-1,3-(Gal-1,2)-GlcA-28-O-L-Rha-1,2-Fuc beta-1,4-xylosyltransferase (UGT91AQ1, K26490)

Comment:
* xylosyltransferase

References:
* Reed J et al. Elucidation of the pathway for biosynthesis of saponin adjuvants from the soapbark tree. Science 379:1252-1264 (2023) PMID:36952412
